Text mining of the figure suggests these Homo sapiens genes: PPIH, PPIG, CYP17A1, CYP19A1, CYP20A1, CYP21A2, CYP24A1, CYP39A1, TBXAS1, CYP46A1, CYP51A1, CYP1A1, CYP1A2, CYP1B1, CYP11A1, CYP11B1, CYP11B2, CYP2A13, CYP2A6, CYP2A7, CYP2B6, CYP2C18, CYP2C19, CYP2C8, CYP2C9, CYP2D6, CYP2D7, CYP2E1, CYP2F1, CYP2J2, CYP2R1, CYP2S1, CYP2U1, CYP2W1, CYP26A1, CYP26B1, CYP26C1, CYP27A1, CYP27B1, CYP27C1, CYP3A4, CYP3A43, CYP3A5, CYP3A7, CYP4A11, CYP4A22, CYP4B1, CYP4F11, CYP4F12, CYP4F2, CYP4F22, CYP4F3, CYP4F8, CYP4V2, CYP4X1, CYP4Z1, CYP7A1, CYP7B1, CYP8B1, PTGIS, TRPV4, ATP8A2, PRKAR1A, PRKAR1B, PRKAR2A, PRKAR2B, PRKACA, PRKACB, PRKACG, CYLD, TNMD, MFT2

Caption: Pathway of EET synthesis and action in the vascular wall. EETs may hyperpolarize and relax vascular smooth muscle by two additional mechanisms: (A) EETs are released by the endothelium and activate TRPV4 channels on smooth muscle cells. The calcium (Ca) influx through TRPV4 channels promotes Ca sparks from the endoplasmic reticulum activating large conductance, Ca-activated K (BKCa) channels. This promotes K efflux, an increase in the membrane potential (Em) or hyperpolarization and relaxation. (B) EETs are released by the endothelium and stimulate cyclic AMP production through activation of adenylyl cyclase by the guanine nucleotide binding protein Gαs. Protein kinase (PKA) is activated by cyclic AMP leading to phosphorylation and activation of ATP-sensitive potassium channels. This promotes hyperpolarization and relaxation
Paper: Epoxyeicosatrienoic Acids and Endothelium-Dependent Responses. William B. Campbell, et al. Pflugers Arch. ;459(6):881-895. PMC3373596, F4
Pathway figure: Pathway of EET synthesis and action in the vascular wall
